Organism: Homo sapiens
Source: HumanCyc 17.1

Reaction steps:
1. H2O + L-glutamine => ammonia + H+ + L-glutamate (EC 3.5.1.2)
   enzyme: glutaminase, gene not recorded (protein glutaminase, kidney isoform); activated by phosphate (allosteric); evidence: experimental, PMID 10719215. Note: Glutamine is the most abundant free α-amino acid in the human body. In plasma it functions as a nitrogen carrier between different tissues. It is involved in brain neurotransmitter synthesis, hepatic urea synthesis, renal ammoniagenesis, gluconeogenesis in both the liver and the kidney, and as a major respiratory fuel for many cells [PMID 6132422]. The catabolism of glutamine is initiated by mitochondrial glutaminases. Mammals typically express two forms of mitochondrial glutaminase. The liver type glutaminase is expressed only in adult liver tissue, while the kidney type glutaminase is expressed in kidney, brain, intestine, immune system cells, and in many transformed cells, as well as fetal liver cells [PMID 11130979]. The human glutaminase has not been purified yet, and much of the knowledge comes from the rat enzyme, which is almost identical (99.7% at the amino acid level over the C-terminal part of the protein). The enzyme is encoded by a single gene, which spans 84 kb and contains 19 exons [PMID 12963351]. The GLS gene codes for a 73 kDa precursor polypeptide, which includes a mitochondrial targeting signal and a proteolytic cleavage site. Upon entering the mitochondrion the protein is processed into two different forms - a larger 68 kDa subunit and a smaller 66 kDa subunit. Upon activation by phosphate, the two subunits form a heterotetramer, composed of one large subunit and three of the smaller subnits [PMID 2211660, 7836378]. The small subunit has been successfully expressed in a baculovirus expression system [PMID 10719215].
   enzyme: mitochondrial glutaminase precursor (kidney isoform), encoded by GLS; located in mitochondrion
   enzyme: Glutaminase liver isoform, mitochondrial, encoded by GLS2; located in mitochondrion
   enzyme: Asparagine synthetase [glutamine-hydrolyzing], encoded by ASNS

Genes (3): GLS, GLS2, ASNS

Pathway name: glutamine degradation I

Identifier: GLUTAMINDEG-PWY
Synonyms: glutamine - glutamate pathway I; glutamine degradation IV
Pathway class: L-glutamine Degradation
Evidence: computational, experimental
References: PMID 6132422
